Organism: Akkermansia muciniphila (strain ATCC BAA-835 / DSM 22959 / JCM 33894 / BCRC 81048 / CCUG 64013 / CIP 107961 / Muc)

Member: Phosphate acyltransferase, gene plsX (Amuc_0265), UniProt B2UMF9, EC 2.3.1.274
  a fatty acyl-[ACP] + phosphate = an acyl phosphate + holo-[ACP] [RHEA:42292]
  Location: Cytoplasm
  Function: Catalyzes the reversible formation of acyl-phosphate (acyl-PO(4)) from acyl-[acyl-carrier-protein] (acyl-ACP). This enzyme utilizes acyl-ACP as fatty acyl donor, but not acyl-CoA.
  Evidence for the pathway: by sequence model

Pathway: phospholipid metabolism (lipid metabolism) in Akkermansia muciniphila (strain ATCC BAA-835 / DSM 22959 / JCM 33894 / BCRC 81048 / CCUG 64013 / CIP 107961 / Muc).
